Regulon: ESC2 regulon
Species: Saccharomyces cerevisiae S288c
Database: YEASTRACT+
Systematic name: YDR363W
Product: Esc2p
Targets: 656 genes: 0 with DNA binding evidence, 656 with expression evidence, 0 with both
Sign: positive means that the factor raises the gene's expression

Microarray analysis - WT vs TF Deletion (indirect evidence; Reimand 2010, PMID 20385592). Strain BY4741; S288C; R1158. Condition: Standard YPD conditions Dataset ewxtracted from The Longhorn Array Database (LAD). Transcription factor gene deletion. Genes negatively regulated (356):
TIM12, CMD1, YBR137W, YSY6, SEC66, ERV15, GPX2, DUT1, SRB6, RIB5, POP4, MIC12, MRPL37, MRPL27, KRR1, FYV5, PEX34, GRX1, MXR2, BUD3, CWH36, MRPL32, RIM1, TAH1, IMG2,
AHC2, YCR090C, HMRA1, YCR097W-A, RPL35A, RPL41A, RPL35B, RPL41B, RPP1A, RPL31A, UBC9, RPS29B, USO1, MRP10, CPP3, EMC10, SSS1, RRP1, MRX14, RUB1, HNT2, TIM11, CNL1, FRQ1, ATP17,
LSM6, YDR396W, NCB2, RRP17, RPS17B, GUK1, TFB3, MFA1, RPL27B, RPL37B, SMT3, GRX2, QCR7, PAU2, NOP16, SBH2, CHZ1, KRE29, CAJ1, ISD11, RPL23B, RPS26B, YER138W-A, LSM5, RPL22B,
STE2, BUD27, SMX2, HSP12, DEG1, LOC1, YPI1, MIC19, RPL29, RPS26A, RPL28, YGL102C, MMS2, RPB9, YGL052W, AGA2, RPL24A, RPL30, LEU1, TFG2, RPS25A, POP6, RPL26B, ACB1, SPT4,
YGR114C, RPS23A, RPL24B, YGR151C, TIM13, TFG1, TRX2, RSM27, RTT102, PXR1, RPL14B, TIM10, RPL27A, RPS27B, CUP1-1, CUP1-2, NOP10, LRP1, RTC3, SPL2, RPL42B, RPC10, BAT1, AIM20, RPL40A,
TPM2, RRT14, NUP159, SDS3, EMC5, SNL1, BAR1, URM1, BUD19, ATG27, QCR8, RPA34, RPB4, RPS21B, ALB1, RNR2, ISY1, RPA12, TMH11, STE18, YJR087W, RPL43B, SOD1, TIM8, YJR146W,
URA1, STE6, YKT6, EBP2, MRP49, ELF1, RPS27A, SRP21, OAC1, YKL069W, YNK1, MDM35, CSE4, SFT1, MRP17, RPS21A, SRL3, RPL40B, LDB18, UBI4, TPO1, COX17, SNF7, COX12, TRX1,
FCF2, RPL22A, BUD28, SND2, SPC3, FYV7, LCL2, YLR125W, SMD3, RPS31, APS1, VTA1, RPL37A, YKE2, RSA3, ADY4, TOP3, IRC20, SSP120, YPT6, TMA7, RPS28B, SMD2, RSO55, RPS30A,
SEC72, UBC12, RPL38, YLR326W, RPS25B, GAS2, RPL26A, DIC1, YLR349W, RPS29A, DUS4, RPL31B, CTR3, URA4, RPN13, TSR2, LSM3, YLR456W, MSC1, YML108W, ATP18, HUG1, SPC2, RCF1, MRPL39,
UBC7, MSS1, IOC4, TVP18, SDD2, YMR090W, MED11, ERG29, CIN4, ALD3, ALD2, SIP18, MRPL24, RPL36A, RPS10B, PEP5, COX7, TIF11, SAP30, MRPL33, KRI1, ATX1, SUI1, YNL228W, IES2,
MRX7, YNL195C, RPL42A, YGP1, CUZ1, YNL150W, PGA2, LSM7, YNL146W, NOP15, TOM7, OCA2, GPI15, HHF2, HUB1, RSM19, CSS3, NOP8, RIB4, RPL25, MDH2, ZEO1, INO4, TRM10, ATP19,
SDH5, DDR2, MIM1, TSR3, HSP10, SFM1, TOM6, BUD21, VPS21, OST2, RPS30B, PEX27, TOA1, RPB10, YOR225W, ISU2, RPL33B, TMA16, NAT5, CDC31, RBL2, MOD5, CAF20, YOR277C, PLP2,
RDL1, RDL2, RRP36, MPD1, RPS10A, RRG7, SNC2, PUT4, SNX3, RPS12, GDH1, ATP15, YAR1, CHP1, GRE1, RTC6, CTI6, DAP1, NOP53, POC4, RPL33A, YPL142C, YPL071C, YPL044C, NOP4,
MET31, EGD1, MRPS16, RET3, ATP20, RPL43A, YPR044C, YPR050C, FCY1, ECM1, YAL045C, POP5, SNC1, YBL107W-A, MIX23, MRP21, PRX1, YBL062W, IAI11, COR1, YBL028C, RPL19B, LSM2, POP8, NTH2,
HHF1, YBR062C, ALG14, ICS3, YCL022C, YLR434C

Microarray analysis - WT vs TF Deletion (indirect evidence; Reimand 2010, PMID 20385592). Strain BY4741; S288C; R1158. Condition: Standard YPD conditions Dataset ewxtracted from The Longhorn Array Database (LAD). Transcription factor gene deletion. Genes positively regulated (300):
TEF2, ADH5, TBS1, SSE2, YBR178W, YBR184W, GDT1, PGI1, YBR220C, SSH1, HMLALPHA1, VAC17, LEU2, NFS1, ILV6, PGS1, PGK1, YCR013C, YCR023C, ELO2, MATALPHA1, ABP1, YCR102C, ADY3, PTP1,
PCL2, PHO2, QRI7, SNU23, SUB2, YDL041W, RPL4B, KCS1, ARO3, KRS1, MAK21, PPH3, SLU7, TMS1, VBA4, YDR187C, CCT6, NUP42, HEM1, LYS4, EXG2, YDR278C, YDR338C, ESC2, KEI1,
NPL3, PHO8, SAM2, GLY1, URA3, MMS21, PMI40, YND1, SRB4, PRO3, GCD11, SAH1, HOM3, FCY2, FCY21, DSE1, YER152C, OXA1, PDA1, TUB2, YFL032W, FRS2, SAD1, YFR006W, FAR7,
DUG1, COS12, ZRT1, PDE1, GUS1, ADE57, SAP4, VRG4, ARC1, MF(ALPHA)2, HNM1, SDS23, SCW11, PEX31, YGR025W, RME1, TEL2, CBF2, CYS4, TYS1, CRH1, TDH3, ELP2, ZPR1, DIE2,
ENO1, YGR259C, SCW4, BGL2, ZUO1, YHL041W, WSC4, AIM17, YHL017W, LAG1, YHR022C, THR1, ERC1, SRB2, SMF2, SSZ1, TRM5, YHR078W, LAM4, YHR112C, EPT1, CHS7, DSE2, ENO2, SSP1,
ERG9, YHR214W-A, CSS1, SUC2, UBP7, RRD1, SIM1, ICE2, YIL089W, AVT7, RGI2, GPP1, MET30, YJL211C, ECM25, CIS3, YAK1, YJL118W, MPS3, SAG1, TDH2, YJR020W, NUP85, TDA4, STE24,
YJR124C, PMT4, RPS4A, HMS2, BAT2, PGU1, SAC1, STE3, YKL177W, PIR1, PIR3, TGL1, TEF4, FBA1, IXR1, LAC1, AUR1, YKR012C, PRY2, UIP5, TIF1, SRP40, PTR2, YBT1, POM33,
DPS1, PSR1, AFB1, YLR041W, RPS0B, ERG3, SHM2, FRS1, GAL2, EMP70, ALT1, CCW12, STM1, SAM1, CTS1, EXG1, YLR302C, MET17, YLR339C, RPP0, ADE13, ELO3, YLR374C, YLR379W, MRPL4,
ERG13, PHO84, VAN1, ALO1, PLB2, ANY1, HXT2, MSN2, ADH3, ASC1, CEP3, GAS3, FMP42, ROY1, SCS7, ADH2, GAS1, ERR3, YNL337W, EGT2, KRE1, MCK1, TOS6, YNL285W, ERG24,
LYP1, VPS75, YNL190W, INN1, EOS1, NIS1, SUN4, CRZ1, YNL017C, PUB1, MVD1, AGA1, HOL1, PFK27, ADH1, TOS7, RPL3, YOR170W, SPR1, MCA1, MCT1, WTM2, SRL1, YOR248W, MCH5,
SLY41, FAA1, PMT3, YOR325W, PYK2, MEK1, FEX1, ERR1, ERR2, FEX2, CLN2, RBD2, RKM1, MF(ALPHA)1, SVS1, YPL162C, KES1, UME1, HHO1, SSU1, RLM1, YPL080C, GPI2, RGL1, TIM50,
DIG1, CAM1, PMA2, SVL3, CMR3, TKL1, MDM36, CTR1, CUR1, CDC19, TPD3, SYN8, CYS3, MDM10, YAR062W, YAR068W, KIP1, HEK2, IPP1, CDS1, RPL4A, TIP1, TDH1, LYS21, YAL069W
